MNXR170079: reaction in the MetaNetX namespace

Reaction: H(+) + 1-(9Z-octadecenoyl)-sn-glycero-3-phosphocholine + 1,2-diheptadecanoyl-sn-glycero-3-phospho-N-hexadecanoyl-ethanolamine = 1-(9Z-octadecenoyl)-2-hexadecanoyl-sn-glycero-3-phosphocholine + 1,2-diheptadecanoyl-sn-glycero-3-phosphoethanolamine
Mass and charge balanced.
Compounds:
- H(+) (MNXM1; mnx:PROTON), H, charge 1, SMILES [H+]
- 1-(9Z-octadecenoyl)-sn-glycero-3-phosphocholine (MNXM728252; chebi:28610), C26H52NO7P, charge 0, SMILES CCCCCCCC/C=C\CCCCCCCC(=O)OC[C@@H](O)COP(=O)([O-])OCC[N+](C)(C)C
- 1,2-diheptadecanoyl-sn-glycero-3-phospho-N-hexadecanoyl-ethanolamine (MNXM745452; chebi:138220), C55H107NO9P, charge -1, SMILES CCCCCCCCCCCCCCCCC(=O)OC[C@H](COP(=O)([O-])OCCNC(=O)CCCCCCCCCCCCCCC)OC(=O)CCCCCCCCCCCCCCCC
- 1-(9Z-octadecenoyl)-2-hexadecanoyl-sn-glycero-3-phosphocholine (MNXM69657; chebi:74667), C42H82NO8P, charge 0, SMILES CCCCCCCC/C=C\CCCCCCCC(=O)OC[C@H](COP(=O)([O-])OCC[N+](C)(C)C)OC(=O)CCCCCCCCCCCCCCC
- 1,2-diheptadecanoyl-sn-glycero-3-phosphoethanolamine (MNXM71504; chebi:138218), C39H78NO8P, charge 0, SMILES CCCCCCCCCCCCCCCCC(=O)OC[C@H](COP(=O)([O-])OCC[NH3+])OC(=O)CCCCCCCCCCCCCCCC

The same reaction in each source database:
- Rhea 53524: 1,2-diheptadecanoyl-sn-glycero-3-phosphoethanolamine + 1-(9Z-octadecenoyl)-2-hexadecanoyl-sn-glycero-3-phosphocholine = 1,2-diheptadecanoyl-sn-glycero-3-phospho-N-hexadecanoyl-ethanolamine + 1-(9Z-octadecenoyl)-sn-glycero-3-phosphocholine + H(+)
